CCDC127 (coiled-coil domain containing 127)
Signalling relations curated in SPIKE. Organism: Homo sapiens.

Interacts with: RNF11 (Y2H) [PMID 15231748]